Tetrahydrofolate interconversion in Rhodopseudomonas palustris (strain ATCC BAA-98 / CGA009)

Class: One-carbon metabolism

Member: Bifunctional protein FolD, gene folD (RPA0413), UniProt Q6NCQ6, EC 1.5.1.5, 3.5.4.9
  (6R)-5,10-methylene-5,6,7,8-tetrahydrofolate + NADP(+) = (6R)-5,10-methenyltetrahydrofolate + NADPH [RHEA:22812]
  (6R)-5,10-methenyltetrahydrofolate + H2O = (6R)-10-formyltetrahydrofolate + H(+) [RHEA:23700]
  Function: Catalyzes the oxidation of 5,10-methylenetetrahydrofolate to 5,10-methenyltetrahydrofolate and then the hydrolysis of 5,10-methenyltetrahydrofolate to 10-formyltetrahydrofolate.
  Evidence for the pathway: by sequence model
Member: Serine hydroxymethyltransferase 1, gene glyA1 (RPA2724), UniProt Q6N693, EC 2.1.2.1
  (6R)-5,10-methylene-5,6,7,8-tetrahydrofolate + glycine + H2O = (6S)-5,6,7,8-tetrahydrofolate + L-serine [RHEA:15481]
  Cofactors: pyridoxal 5'-phosphate
  Location: Cytoplasm
  Evidence for the pathway: by sequence model
Member: Serine hydroxymethyltransferase 2, gene glyA2 (RPA2796), UniProt Q6N622, EC 2.1.2.1
  (6R)-5,10-methylene-5,6,7,8-tetrahydrofolate + glycine + H2O = (6S)-5,6,7,8-tetrahydrofolate + L-serine [RHEA:15481]
  Cofactors: pyridoxal 5'-phosphate
  Location: Cytoplasm
  Evidence for the pathway: by sequence model
